MIR4687 (Homo sapiens): relations recorded in Comparative Toxicogenomics Database

MIR4687 is affected by bisphenol A [PMID 31601247]; chromium(6+) [PMID 35101437]; fulvestrant [PMID 31601247].